One subsystem of OptFlux repository model iOD907, a genome-scale metabolic model of Kluyveromyces lactis NRRL Y-1140: 1 reaction and 2 genes.

reaction | equation | compartment | EC | gene rule | PMID
R00945 C4 (5,10-Methylenetetrahydrofolate+Glycine+H2O<=>Tetrahydrofolate+L-Serine) | C00001 H2O + C00143 5,10-Methylenetetrahydrofolate + C00037 Glycine ⇌ C00065 L-Serine + C00101 Tetrahydrofolate | mitochondrial | 2.1.2.1 | SHM1_KLLA0F01210g or SHM2_KLULA_KLLA0F08921g | -

Genes: SHM1_KLLA0F01210g, SHM2_KLULA_KLLA0F08921g

Subsystem: Cyanoamino acid metabolism and Glyoxylate and dicarboxylate metabolism and Methane metabolism and One carbon pool by folate